spry2 (ZFIN:ZDB-GENE-030131-7038)
Organism: Danio rerio
Type: Gene Ontology causal activity model

Annotated activities:
- spry2 acts causally upstream of or within dorsal/ventral pattern formation [PMID 15151985]
- spry2 acts causally upstream of or within venous blood vessel development [PMID 22207734]
- spry2 has no recorded molecular function [GO_REF:0000015]
- spry2 acts causally upstream of or within negative regulation of fibroblast growth factor receptor signaling pathway [PMID 15151985]
- spry2 acts causally upstream of or within angiogenesis [PMID 22207734]